Possible Homo sapiens genes, matched automatically to the figure's text: CTNNB1, MTOR, PTEN, GSK3B, APC, CARD11, MALT1, BCL10, ATF4, CDC37, MDM2

Caption: CK1α and CK2 regulate many cellular processes that sustain the tumor phenotype. (A) Summary of the biological processes controlled by CK1α and CK2 in blood cancers. (B,C) Dissection of the different cellular processes reported in (A). The same color code has been used in (A–C). (B) Role of CK2 and CK1α on the Wnt/β-catenin, NF-kB, JAK/STAT, and PI3K/AKT/m-TOR signaling pathways, which sustain cell survival and proliferation, counteracting apoptosis. Considering the Wnt/β-catenin pathway, CK2 sustains β-catenin dependent gene expression, while CK1α is responsible for the phosphorylation of β-catenin on Ser45, priming it for its subsequent proteasomal degradation. Focusing on NF-kB, CK2 directly phosphorylates both IkBα (on Ser283, Ser289, and Tyr291) and p65 (on Ser529), promoting the transcription of the NF-kB target genes. CK1α phosphorylates CARD11 (on Ser608) and MALT1 (on Ser562), regulating the CBM1 complex and NF-kB activation. In the JAK/STAT pathway, CK2 constitutively associates with JAK1 and JAK2, favoring STAT5 and STAT3 activation. Considering the PI3K/AKT/m-TOR cascade, CK2 directly phosphorylates AKT (on Ser129) and PTEN proteins (on Ser370, Thr366, and Ser385). Phosphorylated PTEN is degraded by a proteasomal mechanism, indirectly regulating AKT activation. CK1α sustains AKT expression and modulates the level of phosphorylated Ser 473 AKT. (C) Role of CK1α and CK2 in ER stress, autophagy, and DNA damage response. In ER stress (upper panel), CK2 phosphorylates Cdc37 on Ser13, increasing its association with Hsp90. CK2 influences the homeostatic molecules regulating UPR, in particular the PERK and IRE1α branches, promoting survival. Considering autophagy, (bottom left panel), CK1α phosphorylates FOXO3A (on Ser318 and Ser321), inhibiting autophagic gene transcription. In the DNA damage response (bottom right panel), the interaction of CK1α with the p53 regulators MDM2 and MDMX impairs p53 function. CK2 negatively regulates p53 expression and activation. The figure was drawn using Servier Medical art templates licensed under a Creative Common Attribution 3.0 Generic License. http://smart.servier.com/ accessed on 15/02/2021. The proteasome cartoon was created with BioRender.com.
Paper: Targeting Protein Kinases in Blood Cancer: Focusing on CK1α and CK2. Zaira Spinello, et al. Int J Mol Sci. 2021 Apr;22(7):3716. PMC8038136, F1
Pathway figure: CK1A and CK2 regulate many cellular processes that sustain the tumor phenotype
